# EGR4
Organism: Homo sapiens
Identifier: Q05215
Protein name: Early growth response protein 4

Regulation collected from pathway and interaction resources:
Binding partners, no direction known: NFATC1 [InnateDB, Wang; PMID 12560487]; NFATC2 [HPRD, InnateDB, Wang; PMID 12560487]

Intercellular roles and location: intracellular